Pathway figure: Several signaling pathways are closely related to NEDD8
Paper: Targeting neddylation as a novel approach to lung cancer treatment (Review). Zhaochun Tian, et al. Int J Oncol. 2023 May;62(5). PMC10147314, F4
Automatic matches of the figure's words to Homo sapiens gene names (unchecked): CUL2, VHL, UBE2M, CUL7, LATS2, LATS1, EGFR

Caption: Several signaling pathways are closely related to NEDD8. In the HIF signaling pathway, VHL binds to NEDD8-modified CUL2, thereby ubiquitinating HIF-1α; NEDD8-modified VHL inhibits this process. The Hippo-YAP pathway requires NEDD8 for a series of phosphorylation reactions. For instance, NEDD8-modified CUL7 promotes Mst1 degradation and NEDD8-modified CUL4 promotes LATS1/2 degradation. In the RTK signaling pathway, TGFβRII and EGFR are also modified by NEDD8 to remain stable. HIF, hypoxia-inducible factor; NEDD8, neural precursor cell expressed developmentally downregulated 8; Mst1/2, mammalian sterile 20-like kinase 1/2; YAP, Yes-associated protein; RTK, receptor tyrosine kinase; TGFβRII, TGF-β type II receptor; EGFR, epidermal growth factor receptor; TEAD, transcriptional enhanced associate domain; c-CBL, c-casitas B-lineage lymphoma; VHL, von Hippel-Lindau; LATS1/2, large tumor suppressor homolog 1/2.
